Candidate Homo sapiens genes, from OCR of the figure and alias matching: SMO, SHH, SAG, DYNC2H1

Caption: Modified from . Smo is activated through a series of steps and conformations that can be stabilized by small molecule regulators of Hh signaling. Full activation of Smo requires the transport of inactive cytoplasmic Smo (red) from the cytoplasm into the cilium controlled by step R1. The Smo antagonists SANT-1 and -2 stabilize Smo in this inactive state. Smo within the cilium can exist in an inactive state (blue) that is trafficked out of the cilium when no further activation is achieved (R3). This inactive form is stabilized by the antagonist cyclopamine. Smo can be activated (green) through a second step, R2, to promote activation of downstream pathway components such as Gli proteins. This state is promoted by Shh signal, and can be stabilized by the Smo agonist SAG as well as activating mutations such as SmoM2. IFT-Dynein mediates retrograde transport of Smo (R3) in either an active or inactive state, as Dync2h1 mutant cilia constitutively localize Smo without Shh pathway activation. The mechanisms that deliver Smo to the cilium are not known.
Paper: The Primary Cilium as a Hedgehog Signal Transduction Machine. Sarah C. Goetz, et al. Methods Cell Biol. ;94:199-222. PMC2867239, F5
Pathway figure: The Primary Cilium as a Hedgehog Signal Transduction Machine
